L-threonine biosynthesis in Yersinia pestis bv. Antiqua (strain Angola)

Class: Amino-acid biosynthesis

Sub-pathway: L-threonine from L-aspartate
Step 4 of 5: Homoserine kinase, gene thrB (YpAngola_A0807), UniProt A9R025, EC 2.7.1.39
  L-homoserine + ATP = O-phospho-L-homoserine + ADP + H(+) [RHEA:13985]
  Location: Cytoplasm
  Function: Catalyzes the ATP-dependent phosphorylation of L-homoserine to L-homoserine phosphate.
  Evidence for the pathway: by sequence model
